melatonin
Signalling relations curated in SPIKE. Organism: Homo sapiens.

- Member of: melatonin-MTNR1B (complex); Melatonin-MTNR1A (complex)
- Downstream: melatonin activates (+) MTNR1A by transcription regulation [Mazna 2005, PMID 15913560] [Radogna 2008, PMID 18339127]
- Downstream: melatonin activates (+) MTNR1B by transcription regulation [Radogna 2008, PMID 18339127] [Mazna 2005, PMID 15913560]
- Interacts with: CALR [PMID 12603316]